Data on one enzyme class from the literature (BRENDA) (part 2 of 8)
Reaction: acyl-CoA + 1-acyl-sn-glycero-3-phosphocholine = CoA + 1,2-diacyl-sn-glycero-3-phosphocholine

Natural substrates and products (continued):
- oleoyl-CoA + 1-oleoyl-sn-lysophosphatidylcholine <=> CoA + 1,2-dioleoyl-sn-lysophosphatidylcholine; Saccharomyces cerevisiae, Arabidopsis thaliana [Jasieniecka-Gazarkiewicz 2016]
- oleoyl-CoA + 1-oleoyl-sn-lysophosphatidylethanolamine <=> CoA + 1,2-dioleoyl-sn-lysophosphatidylethanolamine; Saccharomyces cerevisiae, Arabidopsis thaliana [Jasieniecka-Gazarkiewicz 2016]
- palmitoyl-CoA + 1-oleoyl-lysophosphatidylcholine <=> CoA + 1-oleoyl-2-palmitoyl-lysophosphatidylcholine (low activity); Camelina sativa [Klinska 2019]
- palmitoyl-CoA + 1-palmitoyl-sn-glycero-3-phosphocholine -> CoA + 1,2-dipalmitoyl-sn-glycero-3-phosphocholine; Homo sapiens, Mus musculus, Rattus norvegicus, Mus musculus C57BL/6J [Fisher 2016]
- palmitoyl-CoA + 1-palmitoyl-sn-lysophosphatidylcholine -> CoA + 1,2-dipalmitoyl-sn-lysophosphatidylcholine (dipalmitoyl-PC is biosynthesized by LPCAT1 in the Lands' cycle); Mus musculus [Kita 2019]
- stearoyl-CoA + 1-oleoyl-lysophosphatidylcholine <=> CoA + 1-oleoyl-2-stearoyl-lysophosphatidylcholine (low activity); Camelina sativa [Klinska 2019]

Substrates and products:
- 5 nmol of exogenous sn-1-oleoyl-lysophosphatidylcholine and 5 nmol of [14C]acyl-CoA are used as in vitro substrates, assay method optimization, overview; Camelina sativa [Klinska 2019]
- Arabidopsis thaliana lysophospholipid acyltransferase utilizes both mono- and dilysocardiolipin as an acyl acceptor. The enzyme robustly acylates 1-acyl-lysophosphatidylethanolamine (PE), 1-acyl-lysophosphatidylglycerol (PG), 1-acyl lysophosphatidylserine (PS), and 1-acyl-phosphatidylinositol (PI) using acyl-CoA as the acyl donor to produce PE, PG, PS, and PI, respectively. Di-linoleoylphosphatidylcholine is used as the acyl donor and mono-lysocardiolipin is used as the acyl acceptor in a reaction. No transfer of the linoleoyl chains is detected in an At1g78690-dependent manner suggesting that, despite the strong homology, the cardiolipin remodeling enzyme tafazzin and the lysophospholipid acyltransferase catalyze unique reactions. No 18:2 acyl chains are detected in other phospholipid pools in an At1g78690-dependent manner. Enzyme At1g78690 does not function as a transacylase using phosphatidyylcholine as an acyl donor. Mass spectrometric identification of in vitro products; Arabidopsis thaliana [Moncada 2017]
- LPCAT1 shows a clear preference for saturated fatty acyl-CoAs, and 1-myristoyl- or 1-palmitoyl-LPC as acyl donors and acceptors, respectively; Mus musculus [Nakanishi 2006]
- LPCAT3 biosynthesizes phosphatidylcholine with arachidonic acid. LPCAT3 can also produce phosphatidylethanolamine and phosphatidylserine with arachidonic acid; Mus musculus [Kita 2019]
- development and evaluation of an accurate and versatile method for determining the acyl group-introducing position of lysophospholipid acyltransferases, overview. Positional specificity of the hydroxyl group of the glycerol backbone (sn-2 or sn-1) at which LPLATs introduce a fatty acid. LPCAT1 introduces palmitic acid both at the sn-1 and sn-2 positions of palmitoyl-LPC; Mus musculus [Kawana 2019]
- development and evaluation of an accurate and versatile method for determining the acyl group-introducing position of lysophospholipid acyltransferases, overview. Positional specificity of the hydroxyl group of the glycerol backbone (sn-2 or sn-1) at which LPLATs introduce a fatty acid. LPCAT1 introduces palmitic acid both at the sn-1 and sn-2 positions of palmitoyl-lysophosphatidylcholine (LPC). sn-1-Palmitoyl LPC appears to have a slightly higher affinity for LPCAT1 than sn-2-palmitoyl LPC, while sn-2-palmitoyl LPC has a higher turnover rate; Homo sapiens [Kawana 2019]
- development and evaluation of an accurate and versatile method for determining the acyl group-introducing position of lysophospholipid acyltransferases, overview. Positional specificity of the hydroxyl group of the glycerol backbone (sn-2 or sn-1) at which LPLATs introduce a fatty acid. LPCAT3 introduces arachidonic acid predominantly at the sn-2 position of lysophosphatidylcholine (LPC); Mus musculus [Kawana 2019]
- development and evaluation of an accurate and versatile method for determining the acyl group-introducing position of lysophospholipid acyltransferases, overview. Positional specificity of the hydroxyl group of the glycerol backbone (sn-2 or sn-1) at which LPLATs introduce a fatty acid. LYCAT introduces stearic acid predominantly at the sn-1 position of LPG. The enzyme also catalyzes the reacylation of lysocardiolipin to cardiolipin; Mus musculus [Kawana 2019]
- lauroyl-CoA is not an effective acyl donor; Brassica napus [Furukawa-Stoffer 2003]
- low activity with lauroyl-CoA, linoleoyl-CoA and arachidonyl-CoA; Homo sapiens [Yang 2004]
- mouse LPEAT2 (mLPEAT2) has LPEAT, LPCAT, and LPGAT activities using 22:6-CoA as a donor. mLPEAT2 shows significant activities for both acyl and alkenyl species; Mus musculus [Eto 2020]
- reduced activity with lysophosphatidylethanolamine and lysophosphatidylserine; Homo sapiens [Jain 2009]
- substrate specificity (towards different acyl acceptors) of the lysophospholipid:acyl-CoA acyltransferase in the forward reactions with [14C]oleoyl-CoA, assay optimization. Lysophosphatidylcholine is by far the best substrate for AtLPCAT2. Ratio between reverse and forward activities for different LPLATs for different phospholipids, overview. Highest amounts in PtdCho with AtLPCAT2; Arabidopsis thaliana [Jasieniecka-Gazarkiewicz 2016]
- substrate specificity (towards different acyl acceptors) of the lysophospholipid:acyl-CoA acyltransferase in the forward reactions with [14C]oleoyl-CoA, assay optimization. Ratio between reverse and forward activities for different LPLATs for different phospholipids, overview. Very high activity in the forward reaction by the Ale1, while its ability to operate reversibly on all tested lipids is very low, highest amounts in PtdCho; Saccharomyces cerevisiae [Jasieniecka-Gazarkiewicz 2016]
- substrate specificity, LPCAT prefers lysophosphatidylcholine as a substrate over lysophosphatidic acid, lysophosphatidylinositol, lysophosphatidylserine, lysophosphatidylethanolamine, or lysophosphatidylglycerol, and prefers palmitoyl-CoA to oleoyl-CoA as the acyl donor, the enzyme is involved in synthesis of membrane surfactant proteins and regulation of surfactant phospholipid biosynthesis; Mus musculus, Rattus norvegicus [Chen 2006]
- the enzyme Lpcat1 also shows lyso-PAF acetyltransferase activity, EC 2.3.1.67; Mus musculus [Kita 2019]
- the enzyme Lpcat2 also shows lyso-PAF acetyltransferase activity, EC 2.3.1.67; Mus musculus [Kita 2019]
- the enzyme is highly specific for substrates palmitoyl-CoA and lysophosphatidylcholine. Lysophosphatidylethanolamine, lysophosphatidylglycerol, lysophosphatidylinositol, and lysophosphatidylserine are poor substrates, as well as stearoyl-CoA, acetyl-CoA, oleoyl-CA, and arachidonoyl-CoA; Homo sapiens [Fisher 2016]
- 1-acyl-2-lysophosphatidylethanolamine + oleoyl-CoA -> 1-acyl-2-oleoylphosphatidylethanolamine + CoA; Homo sapiens [Cao 2008]
- 1-lauroyl-2-lysophosphatidylcholine + oleoyl-CoA -> CoA + 1-lauroyl-2-oleoylphosphatidylcholine; Brassica napus [Furukawa-Stoffer 2003]
- 1-lauroyl-2-lysophosphatidylcholine + palmitoyl-CoA -> CoA + 1-lauroyl-2-palmitoylphosphatidylcholine; Brassica napus [Furukawa-Stoffer 2003]
- 1-lauroyl-2-lysophosphatidylcholine + stearoyl-CoA -> CoA + 1-lauroyl-2-stearoylphosphatidylcholine; Brassica napus [Furukawa-Stoffer 2003]
- 1-myristoyl-lysophosphatidylcholine + palmitoyl-CoA -> CoA + 1-myristoyl-2-palmitoylphosphatidylcholine; Homo sapiens [Zhao 2008]
- 1-oleoyl-2-lysophosphatidylcholine + oleoyl-CoA -> CoA + 1,2-dioleoylphosphatidylcholine; Brassica napus [Furukawa-Stoffer 2003]
- 1-oleoyl-2-lysophosphatidylcholine + palmitoyl-CoA -> CoA + 1-oleoyl-2-palmitoylphosphatidylcholine; Brassica napus [Furukawa-Stoffer 2003]
- 1-oleoyl-2-lysophosphatidylcholine + stearoyl-CoA -> CoA + 1-oleoyl-2-stearoylphosphatidylcholine; Brassica napus [Furukawa-Stoffer 2003]
- 1-oleoyl-lysophosphatidylcholine + palmitoyl-CoA -> CoA + 1-oleoyl-2-palmitoylphosphatidylcholine; Homo sapiens [Zhao 2008]
- 1-palmitoyl-2-lysophosphatidylcholine + alpha-linolenoyl-CoA -> 1-palmitoyl-2-alpha-linolenoylphosphatidylcholine + CoA; Homo sapiens [Jain 2009]
- 1-palmitoyl-2-lysophosphatidylcholine + arachidonoyl-CoA -> 1-palmitoyl-2-arachidonoylphosphatidylcholine + CoA; Homo sapiens, Mus musculus [Gijon 2008, Jain 2009, Hishikawa 2008]
- 1-palmitoyl-2-lysophosphatidylcholine + linolenoyl-CoA -> 1-palmitoyl-2-alpha-linolenoylphosphatidylcholine + CoA; Mus musculus [Hishikawa 2008]
- 1-palmitoyl-2-lysophosphatidylcholine + linoleoyl-CoA -> 1-palmitoyl-2-linoleoylphosphatidylcholine + CoA; Homo sapiens, Mus musculus [Gijon 2008, Hishikawa 2008]
- 1-palmitoyl-2-lysophosphatidylcholine + oleoyl-CoA -> 1-palmitoyl-2-oleoylphosphatidylcholine + CoA; Homo sapiens, Mus musculus [Jain 2009, Hishikawa 2008]
- 1-palmitoyl-2-lysophosphatidylcholine + oleoyl-CoA -> CoA + 2-oleoyl-1-palmitoylphosphatidylcholine; Brassica napus [Furukawa-Stoffer 2003]
- 1-palmitoyl-2-lysophosphatidylcholine + palmitoyl-CoA -> 1,2-dipalmitoylphosphatidylcholine + CoA (activity observed only in the presence of phosphatidylcholine (1 mg/ml)); Homo sapiens [Harayama 2009]
- 1-palmitoyl-2-lysophosphatidylcholine + palmitoyl-CoA -> CoA + 1,2-dipalmitoylphosphatidylcholine; Brassica napus [Furukawa-Stoffer 2003]
- 1-palmitoyl-2-lysophosphatidylcholine + stearoyl-CoA -> 1-palmitoyl-2-stearoylphosphatidylcholine + CoA; Homo sapiens [Jain 2009]
- 1-palmitoyl-2-lysophosphatidylcholine + stearoyl-CoA -> CoA + 1-palmitoyl-2-stearoylphosphatidylcholine; Brassica napus [Furukawa-Stoffer 2003]
- 1-palmitoyl-2-lysophosphatidylethanolamine + arachidonoyl-CoA -> 1-palmitoyl-2-arachidonoylphosphatidylethanolamine + CoA; Mus musculus [Hishikawa 2008]
- 1-palmitoyl-2-lysophosphatidylglycerol + palmitoyl-CoA -> 1,2-dipalmitoylphosphatidylglycerol + CoA (activity observed only in the presence of phosphatidylcholine (1 mg/ml)); Homo sapiens [Harayama 2009]
- 1-palmitoyl-2-lysophosphatidylserine + arachidonoyl-CoA -> 1-palmitoyl-2-arachidonoylphosphatidylserine + CoA; Homo sapiens, Mus musculus [Gijon 2008, Hishikawa 2008]
- 1-palmitoyl-2-lysophosphatidylserine + linoleoyl-CoA -> 1-palmitoyl-2-linoleoylphosphatidylserine + CoA; Homo sapiens [Gijon 2008]
- 1-palmitoyl-lysophosphatidylcholine + arachidonoyl-CoA -> CoA + 1-palmitoyl-2-arachidonoylphosphatidylcholine; Homo sapiens [Zhao 2008]
- 1-palmitoyl-lysophosphatidylcholine + lauroyl-CoA -> CoA + 1-palmitoyl-2-lauroylphosphatidylcholine; Homo sapiens [Zhao 2008]
- 1-palmitoyl-lysophosphatidylcholine + linoleoyl-CoA -> CoA + 1-palmitoyl-2-linoleoylphosphatidylcholine; Homo sapiens [Zhao 2008]
- 1-palmitoyl-lysophosphatidylcholine + n-octanoyl-CoA -> CoA + 1-palmitoyl-2-octanoylphosphatidylcholine; Homo sapiens [Zhao 2008]
- 1-palmitoyl-lysophosphatidylcholine + oleoyl-CoA -> CoA + 2-oleoyl-1-palmitoylphosphatidylcholine; Homo sapiens [Zhao 2008]
- 1-palmitoyl-lysophosphatidylcholine + palmitoyl-CoA -> CoA + 1,2-dipalmitoylphosphatidylcholine; Homo sapiens [Zhao 2008]
- 1-palmitoyl-lysophosphatidylcholine + stearoyl-CoA -> CoA + 1-palmitoyl-2-stearoylphosphatidylcholine; Homo sapiens [Zhao 2008]
- 1-stearoyl-2-lysophosphatidylcholine + oleoyl-CoA -> CoA + 2-oleoyl-1-stearoylphosphatidylcholine; Brassica napus [Furukawa-Stoffer 2003]
- 1-stearoyl-2-lysophosphatidylcholine + palmitoyl-CoA -> CoA + 2-palmitoyl-1-stearoylphosphatidylcholine; Brassica napus [Furukawa-Stoffer 2003]
- 1-stearoyl-2-lysophosphatidylcholine + stearoyl-CoA -> CoA + 1,2-distearoylphosphatidylcholine; Brassica napus [Furukawa-Stoffer 2003]
- 1-stearoyl-lysophosphatidylcholine + palmitoyl-CoA -> CoA + 1-stearoyl-2-palmitoylphosphatidylcholine; Homo sapiens [Zhao 2008]
- acyl-CoA + 1-acyl-2-lysophosphatidylethanolamine -> 1,2-diacylphosphatidylethanolamine + CoA; Homo sapiens [Cao 2008]
- acyl-CoA + 1-acyl-sn-glycero-3-phosphocholine -> CoA + 1,2-diacyl-sn-glycero-3-phosphocholine (specificity of enzyme LPCAT1 for lyso-PC as an acyl acceptor); Mus musculus, Mus musculus FVB/N [Lin 2015]
- acyl-CoA + 1-acyl-sn-glycero-3-phosphocholine <=> CoA + 1,2-diacyl-sn-glycero-3-phosphocholine; Saccharomyces cerevisiae, Rattus norvegicus, Oncorhynchus mykiss, Oryctolagus cuniculus, Mus musculus, Cavia porcellus, Sus scrofa, Bos taurus, Mesocricetus auratus, Mus musculus C57BL/10J, Mammalia, Mus musculus BALB/c, Solanum tuberosum, Homo sapiens, Allium ampeloprasum, Helianthus annuus [Yamada 1977, Yamashita 1981, Koshlukova 1992, Livermore 1988, Estrada 1984, Gavino 1982, Waku 1977, Lands 1965, Weltzien 1979, Wise 1980, Choy 1992, Needleman 1985, Arche 1987, Deka 1986, Sanjanwala 1988, Sanjanwala 1989, Baker 1981, Arthur 1987, Bouroudian 1988, Holub 1980, Van den Bosch 1967, Yamashita 1975, Miki 1977, Holub 1979, Hasegawa-Sasaki 1980]
- acyl-CoA + 1-acyl-sn-glycero-3-phosphocholine <=> CoA + 1,2-diacyl-sn-glycero-3-phosphocholine; further papers [Renooij 1981, Momchilova 1991, Yamashita 1973, Ezaki 1994, Alberghina 1995, Kerkhoff 1996, Testet 1996, Fyrst 1996, Choy 1997, Castagnet 1997, Richard 1998, Gehring 1998, Kerkhoff 1998, Akermoum 2000, Fraser 2000, Rusnak 2000, Akermoun 2002]
- acyl-CoA + 1-acyl-sn-glycero-3-phosphocholine <=> CoA + 1,2-diacyl-sn-glycero-3-phosphocholine (2 isoenzymes differing in their selectivity toward saturated and unsaturated fatty acids); Oryctolagus cuniculus [Estrada 1985]
- acyl-CoA + 1-acyl-sn-glycero-3-phosphocholine <=> CoA + 1,2-diacyl-sn-glycero-3-phosphocholine (highest activity with polyunsaturated acyl-CoAs e.g. arachidonoyl-CoA, eicosatrienoyl-CoA and linoleoyl-CoA); Cavia porcellus, Rattus norvegicus [Hill 1968]
- acyl-CoA + 1-acyl-sn-glycero-3-phosphocholine <=> CoA + 1,2-diacyl-sn-glycero-3-phosphocholine (microsomal enzyme is more active toward unsaturated acyl-CoAs, the mitochondrial enzyme has a very high specificity toward linoleoyl-CoA); Cavia porcellus [Choy 1992]
- acyl-CoA + 1-acyl-sn-glycero-3-phosphocholine <=> CoA + 1,2-diacyl-sn-glycero-3-phosphocholine (selectivity for polyunsaturated fatty acids, preferred acyl donors in descending order: arachidonyl-CoA, eicosapentaenoyl-CoA, docosahexaenoyl-CoA, in platelets, 1-acyl-sn-glycero-3-phosphocholine is a better acceptor than 1-acyl-sn-glycero-3-phosphorylethanolamine); Rattus norvegicus [Iritani 1984]
- acyl-CoA + 1-acyl-sn-glycero-3-phosphocholine <=> CoA + 1,2-diacyl-sn-glycero-3-phosphocholine (specificity for acyl-CoA with unsaturated acyl groups, 1-palmitoyl-sn-glycero-3-phosphocholine is a better acceptor than 1-stearyl-sn-glycero-3-phosphocholine); Rattus norvegicus [Choy 1992]
- acyl-CoA + 1-acyl-sn-glycero-3-phosphocholine <=> CoA + 1,2-diacyl-sn-glycero-3-phosphocholine (the reverse reaction of enzyme LPCAT uses phosphatidylcholine as substrate and forms acyl-CoA and lysophosphatidylcholine); Linum usitatissimum [Pan 2015]
- acyl-CoA + 1-acyl-sn-glycero-3-phosphoryldimethylethanolamine -> CoA + 1,2-diacyl-sn-glycero-3-phosphoryldimethylethanolamine (preferred acyl acceptors in descending order: 1-acyl-sn-glycero-3-phosphocholine, 1-acyl-sn-glycero-3-phosphoryldimethylethanolamine, 1-acyl-sn-glycero-3-phosphorylmonomethylethanolamine, 1-acyl-sn-glycero-3-phosphorylethanolamine); Rattus norvegicus [Miki 1977]
- acyl-CoA + 1-acyl-sn-glycero-3-phosphorylethanolamine -> CoA + 1,2-diacyl-sn-glycero-3-phosphorylethanolamine; Rattus norvegicus [Miki 1977]
- acyl-CoA + 1-acyl-sn-glycero-3-phosphorylmonomethylethanolamine -> CoA + 1,2-diacyl-sn-glycero-3-phosphorylmonomethylethanolamine; Rattus norvegicus [Miki 1977]
- acyl-CoA + 1-decanoyl-sn-glycero-3-phosphocholine -> CoA + 1-decanoyl-2-acyl-sn-glycero-3-phosphocholine; Sus scrofa [Kerkhoff 1998]
- acyl-CoA + 1-lauroyl-sn-glycero-3-phosphocholine -> CoA + 1-lauroyl-2-acyl-sn-glycero-3-phosphocholine; Sus scrofa [Kerkhoff 1998]
- acyl-CoA + 1-myristoyl-sn-glycero-3-phosphocholine -> CoA + 1-myristoyl-2-acyl-sn-glycero-3-phosphocholine (preferred acyl acceptors: 1-myristyl-sn-glycero-3-phosphocholine, 1-stearyl-sn-glycero-3-phosphocholine, 1-oleoyl-sn-glycero-3-phosphocholine and 1-linoleoyl-sn-glycero-3-phosphocholine, very little activity with 1-decanoyl-sn-glycero-3-phosphocholine); Rattus norvegicus [Van den Bosch 1967]
- acyl-CoA + 1-O-alkyl-sn-glycero-3-phosphocholine -> CoA + 1-O-alkyl-2-acyl-sn-glycero-3-phosphocholine; Saccharomyces cerevisiae [Richard 1998]
- acyl-CoA + 1-oleoyl-sn-glycero-3-phosphocholine -> CoA + 1-oleoyl-2-acyl-sn-glycero-3-phosphocholine (integral membrane enzyme, preferred acyl acceptors in descending order: 1-oleoyl-sn-glycero-3-phosphocholine, 1-stearoyl-sn-glycero-3-phosphocholine, 1-palmitoyl-sn-glycero-3-phosphocholine, 1-myristoyl-sn-glycero-3-phosphocholine, 1-lauroyl-sn-glycero-3-phosphocholine and 1-decanoyl-sn-glycero-3-phosphocholine); Sus scrofa [Kerkhoff 1998]
- acyl-CoA + 1-oleoyl-sn-glycero-3-phosphocholine -> CoA + 1-oleoyl-2-acyl-sn-glycero-3-phosphocholine (preferred acyl acceptors in descending order: 1-oleoyl-sn-glycero-3-phosphocholine, 1-myristoyl-sn-glycero-3-phosphocholine, 1-lauroyl-sn-glycero-3-phosphocholine, 1-stearoyl-sn-glycero-3-phosphocholine, 1-palmitoyl-sn-glycero-3-phosphocholine, 1-decanoyl-sn-glycero-3-phosphocholine and 1-arachidonoyl-sn-glycero-3-phosphocholine); Saccharomyces cerevisiae [Richard 1998]
- acyl-CoA + 1-palmitoyl-sn-glycero-3-phosphocholine <=> CoA + 1-palmitoyl-2-acyl-sn-glycero-3-phosphocholine (at 0.16 mM 1-palmitoyl-sn-glycero-3-phosphocholine is preferred 3.5fold over 1-stearoyl-sn-glycero-3-phosphocholine); Rattus norvegicus [Holub 1979]
- acyl-CoA + 1-palmitoyl-sn-glycero-3-phosphocholine <=> CoA + 1-palmitoyl-2-acyl-sn-glycero-3-phosphocholine (no activity with 1-myristoyl-sn-glycero-3-phosphocholine); Bos taurus [Deka 1986]
- acyl-CoA + 1-stearoyl-sn-glycero-3-phosphocholine <=> CoA + 1-stearoyl-2-acyl-sn-glycero-3-phosphocholine (no activity with 1-myristoyl-sn-glycero-3-phosphocholine); Bos taurus [Deka 1986]
- acyl-CoA + lysophosphatidylcholine -> CoA + phosphatidylcholine; Mus musculus [Soupene 2008]
- arachidonoyl-CoA + 1-acyl-lysophosphatidylethanolamine -> CoA + 1-acyl-2-arachidonoyl-lysophosphatidylethanolamine; Mus musculus [Kita 2019]
- arachidonoyl-CoA + 1-acyl-lysophosphatidylserine -> CoA + 1-acyl-2-arachidonoyl-lysophosphatidylserine; Mus musculus [Kita 2019]
- arachidonoyl-CoA + 1-acyl-sn-glycero-3-phosphocholine -> CoA + 1-acyl-2-arachidonoyl-sn-glycero-3-phosphocholine; Homo sapiens [Taniguchi 2015]
- arachidonoyl-CoA + 1-acyl-sn-glycero-3-phosphocholine -> CoA + 1-acyl-2-arachidonoyl-sn-glycero-3-phosphocholine (preferred acyl donors in descending order: arachidonoyl-CoA, linoleoyl-CoA, oleoyl-CoA, palmitoyl-CoA, stearoyl-CoA, 1-palmitoyl-sn-glycero-3-phosphocholine is preferred over 1-stearoyl-sn-glycero-3-phosphocholine as acceptor); Rattus norvegicus [Holub 1980]
- arachidonoyl-CoA + 1-acyl-sn-glycero-3-phosphocholine -> CoA + 1-acyl-2-arachidonoyl-sn-glycero-3-phosphocholine (preferred acyl donors in descending order: arachidonoyl-CoA, oleoyl-CoA and palmitoyl-CoA); Bos taurus [Castagnet 1997]
- arachidonoyl-CoA + 1-acyl-sn-glycero-3-phosphocholine <=> CoA + 1-acyl-2-arachidonoyl-sn-glycero-3-phosphocholine (arachidonoyl-CoA is the preferred acyl donor at 0.1 mM lysophosphatidylcholine concentrations in neuronal nuclei, 1-palmitoyl-sn-glycero-3-phosphocholine is preferred over 1-oleoyl-sn-glycero-3-phosphocholine as acyl acceptor); Oryctolagus cuniculus [Baker 1981]
- arachidonoyl-CoA + 1-acyl-sn-glycero-3-phosphocholine <=> CoA + 1-acyl-2-arachidonoyl-sn-glycero-3-phosphocholine (peripheral and integral acyltransferase, specific for arachidonoyl-CoA and oleoyl-CoA); Sus scrofa [Kerkhoff 1996]
- arachidonoyl-CoA + 1-acyl-sn-glycero-3-phosphocholine <=> CoA + 1-acyl-2-arachidonoyl-sn-glycero-3-phosphocholine (preferred acyl donor); Bos taurus, Rattus norvegicus [Deka 1986, Yamashita 1975]
- arachidonoyl-CoA + 1-acyl-sn-glycero-3-phosphocholine <=> CoA + 1-acyl-2-arachidonoyl-sn-glycero-3-phosphocholine (preferred acyl donors in descending order: arachidonoyl-CoA, linoleoyl-CoA, oleoyl-CoA, very little activity with palmitoyl-CoA, lauroyl-CoA, myristoyl-CoA, palmitolenoyl-CoA and stearoyl-CoA); Rattus norvegicus [Yamashita 1975]
- arachidonoyl-CoA + 1-acyl-sn-glycero-3-phosphoethanolamine -> CoA + 1-acyl-2-arachidonoyl-sn-glycero-3-phosphoethanolamine; Rattus norvegicus [Hasegawa-Sasaki 1980]
- arachidonoyl-CoA + 1-acyl-sn-glycero-3-phosphoethanolamine -> CoA + 1-acyl-2-arachidonoyl-sn-glycero-3-phosphoethanolamine (57% and 6% of activity with 1-acyl-sn-glycero-3-phosphocholine in microsomes and phosphatidylcholine vesicles respectively); Rattus norvegicus [Fyrst 1996]
- arachidonoyl-CoA + 1-acyl-sn-glycero-3-phosphoinositol -> CoA + 1-acyl-2-arachidonoyl-sn-glycero-3-phosphoinositol; Rattus norvegicus [Hasegawa-Sasaki 1980]
- arachidonoyl-CoA + 1-acyl-sn-glycero-3-phosphoinositol -> CoA + 1-acyl-2-arachidonoyl-sn-glycero-3-phosphoinositol (35% and 8% of activity with 1-acyl-sn-glycero-3-phosphocholine in microsomes and phosphatidylcholine vesicles respectively); Rattus norvegicus [Fyrst 1996]
- arachidonoyl-CoA + 1-acyl-sn-glycero-3-phosphoinositol -> CoA + 1-acyl-2-arachidonoyl-sn-glycero-3-phosphoinositol (preferred acyl donor arachidonoyl-CoA, other acyl donors: cis,cis-11,14-eicosadienoyl-CoA, cis-11-eicosaenoyl-CoA, linolenoyl-coA, linoleoyl-CoA, oleoyl-CoA, stearoyl-CoA, palmitoleoyl-CoA, palmitoyl-CoA, dodecanoyl-CoA and decanoyl-coA, no activity with 1-acyl-sn-glycero-3-phosphocholine); Bos taurus [Sanjanwala 1989]
- arachidonoyl-CoA + 1-acyl-sn-glycero-3-phosphoserine -> CoA + 1-acyl-2-arachidonoyl-sn-glycero-3-phosphoserine; Rattus norvegicus [Hasegawa-Sasaki 1980]

Enzyme: EC 2.3.1.23: 1-acylglycerophosphocholine O-acyltransferase.

References:
[Yamada 1977] Yamada, K.; Okuyama, H.; Endo, Y.; Ikezawa, H. Acyltransferase systems involved in phospholipid metabolism in Saccharomyces cerevisiae (1977), Arch. Biochem. Biophys., 183, 281-289.
[Yamashita 1981] Yamashita, S.; Hosaka, K.; Miki, Y.; Numa, S. Glycerolipid acyltransferases from rat liver: 1-acylglycerophosphate acyltransferase, 1-acylglycerophosphorylcholine acyltransferase, and diacylglycerol acyltransferase (1981), Methods Enzymol., 71, 528-536.
[Koshlukova 1992] Koshlukova, S.; Momchilova-Pankova, A.; Markovska, T.; Kumanov, K. Phospholipid dependence of rat liver microsomal acyl:CoA synthetase and acyl-CoA:1-acyl-sn-glycero-3-phosphocholine O-acyltransferase (1992), J. Membr. Biol., 127, 113-119.
[Livermore 1988] Livermore, R.C.; Hazel, J.R. Properties of microsomal acyl-CoA:lysophosphatidylcholine acyltransferase from liver of thermally acclimated rainbow trout, Salmo gairdneri (1988), J. Comp. Physiol. B, 158, 363-368.
[Estrada 1985] Estrada, P.; Acebal, C.; Arche, R. Substrate selectivity of acyl-CoA:lysolecithin acyltransferase from rabbit lung (1985), Mol. Cell. Biochem., 69, 49-54.
[Estrada 1984] Estrada, P.; Acebal, C.; Bauluz, C.; Casals, C.; Arche, R. Influence of temperature on stability and activity of lysolecithin acyltransferase and acyl-CoA hydrolase from rabbit lung (1984), Biochem. Int., 8, 339-346.
[Gavino 1982] Gavino, V.C.; Deamer, D.W. Purification of acyl CoA:1-acyl-sn-glycero-3-phosphorylcholine acyltransferase (1982), J. Bioenerg. Biomembr., 14, 513-526.
[Waku 1977] Waku, K.; Nakazawa, Y. Regulation of the fatty acid composition of alkyl ether phospholipid in Ehrlich ascites tumor cells. The substrate specificities of 1-O-alkylglycerol 3-phosphate and 1-O-alkylglycero-3-phosphocholine acyltransferases (1977), J. Biochem., 82, 1779-1784.
[Lands 1965] Lands, W.E.M.; Hart, P. Metabolism of glycerolipids. VI. Specificities of acyl-CoA: phospholipid acyltransferases (1965), J. Biol. Chem., 240, 1905-1911.
[Weltzien 1979] Weltzien, H.U.; Richter, G.; Ferber, E. Detergent properties of water-soluble choline phosphatides. Selective solubilization of acyl-CoA:lysolecithin acyltransferase from thymocyte plasma membranes (1979), J. Biol. Chem., 254, 3652-3657.
[Wise 1980] Wise, R.W.; Sun, G.Y.; MacQuarrie, R. The kinetic properties of oleoyl-CoA:1-acyl-sn-glycero-3-phosphocholine O-acyltransferase from mouse-brain microsomes (1980), Eur. J. Biochem., 109, 201-206.
[Choy 1992] Choy, P.C.; Tardi, P.G.; Mukherjee, J.J. Lysophosphatidylcholine acyltransferase (1992), Methods Enzymol., 209, 80-86.
[Needleman 1985] Needleman, P.; Wyche, A.; Sprecher, H.; Elliott, W.J.; Evers, A. A unique cardiac cytosolic acyltransferase with preferential selectivity for fatty acids that form cyclooxygenase/lipoxygenase metabolites and reverse essential fatty acid deficiency (1985), Biochim. Biophys. Acta, 836, 267-273.
[Arche 1987] Arche, R.; Estrada, P.; Acebal, C. The kinetic mechanism of acyl-CoA:lysolecithin acyltransferase from rabbit lung (1987), Arch. Biochem. Biophys., 257, 131-139.
[Deka 1986] Deka, N.; Sun, G.Y.; MacQuarrie, R. Purification and properties of acyl-CoA:1-acyl-sn-glycero-3-phosphocholine-O-acyltransferase from bovine brain microsomes (1986), Arch. Biochem. Biophys., 246, 554-563.
[Sanjanwala 1988] Sanjanwala, M.; Sun, G.Y.; Cutrera, M.A.; MacQuarrie, R. Acylation of lysophosphatidylcholine in bovine heart muscle microsomes: purification and kinetic properties of acyl-CoA: 1-acyl-sn-glycero-3-phosphocholine O-acyltransferase (1988), Arch. Biochem. Biophys., 265, 476-483.
[Sanjanwala 1989] Sanjanwala, M.; Sun, G.Y.; MacQuarrie, R. Purification and kinetic properties of lysophosphatidylinositol acyltransferase from bovine heart muscle microsomes and comparison with lysophosphatidylcholine acyltransferase (1989), Arch. Biochem. Biophys., 271, 407-413.
[Baker 1981] Baker, R.R.; Chang, H.Y. A comparison of lysophosphatidylcholine acyltransferase activities in neuronal nuclei and microsomes isolated from immature rabbit cerebral cortex (1981), Biochim. Biophys. Acta, 666, 223-229.
[Arthur 1987] Arthur, G.; Page, L.L.; Zaborniak, C.L.; Choy, P.C. The acylation of lysophosphoradylglycerocholines in guinea-pig heart mitochondria (1987), Biochem. J., 242, 171-175.
[Hill 1968] Hill, E.E.; Lands, W.E.M. Incorporation of long-chain and polyunsaturated acids into phosphatidate and phosphatidylcholine (1968), Biochim. Biophys. Acta, 152, 645-648.
[Bouroudian 1988] Bouroudian, M.; Chautan, M.; Termine, E.; Lafont, H.; Nalbone, G. Use of a silicic acid microcolumn to assay acyl-CoA: lysophosphatidylcholine acyltransferase (1988), Biochim. Biophys. Acta, 960, 253-256.
[Holub 1980] Holub, B.J.; Piekarski, J.; Possmayer, F. Relative suitability of 1-palmitoyl and 1-stearoyl homologues of 1-acyl-sn-glycerylphosphorylcholine and different acyl donors for phosphatidylcholine synthesis via acyl-CoA:1-acyl-sn-glycero-3-phosphorylcholine acyltransferase in rat lung microsomes (1980), Can. J. Biochem., 58, 434-439.
[Van den Bosch 1967] Van den Bosch, H.; Van Golde, L.M.G.; Eibl, H.; Van Deenen, L.L.M. The acylation of 1-acylglycero-3-phosphorylcholines by rat-liver microsomes (1967), Biochim. Biophys. Acta, 144, 613-623.
[Yamashita 1975] Yamashita, S.; Nakaya, N.; Miki, Y.; Numa, S. Separation of 1-acylglycerolphosphate acyltransferase and 1-acylglycerolphosphorylcholine acyltransferase of rat liver microsomes (1975), Proc. Natl. Acad. Sci. USA, 72, 600-603.
[Miki 1977] Miki, Y.; Hosaka, K.; Yamashita, S.; Handa, H.; Numa, S. Acyl-acceptor specificities of 1-acylglycerolphosphate acyltransferase and 1-acylglycerophosphorylcholine acyltransferase resolved from rat liver microsomes (1977), Eur. J. Biochem., 81, 433-441.
[Holub 1979] Holub, B.J.; Macnaughton, J.A.; Piekarski, J. Synthesis of 1-palmitoyl and 1-stearoyl phosphatidylcholines from mixtures of acyl acceptors via acyl-CoA:1-acyl-sn-glycero-3-phosphorylcholine acyltransferase in liver microsomes (1979), Biochim. Biophys. Acta, 572, 413-422.
[Hasegawa-Sasaki 1980] Hasegawa-Sasaki, H.; Ohno, K. Extraction and partial purification of acyl-CoA:1-acyl-sn-glycero-3-phosphocholine acyltransferase from rat liver microsomes (1980), Biochim. Biophys. Acta, 617, 205-217.
[Renooij 1981] Renooij, W.; Snyder, F. Transmembrane orientation of palmitoyl-CoA: lysophosphatidylcholine acyltransferase in microsomes isolated from an alveolar type II cell adenoma and rat liver (1981), Biochim. Biophys. Acta, 666, 468-474.
[Iritani 1984] Iritani, N.; Ikeda, Y.; Kajitani, H. Selectivities of 1-acylglycerophosphorylcholine acyltransferase and acyl-CoA synthetase for n-3 polyunsaturated fatty acids in platelets and liver microsomes (1984), Biochim. Biophys. Acta, 793, 416-422.
[Momchilova 1991] Momchilova, A.B.; Markovska, T.T.; Koshlukova, S.E.; Koumanov, K.S.; Pankov, R.G. Phospholipid modifications influence acyl-CoA:1-acyl-glycero-3-phosphocholine O-acyltransferase in rat liver plasma membranes (1991), Biochem. Cell Biol., 69, 643-648.
[Yamashita 1973] Yamashita, S.; Hosaka, K.; Numa, S. Acyl-donor specificities of partially purified 1-acylglycerophosphate acyltransferase, 2-acylglycerophosphate acyltransferase and 1-acylglycerophosphorylcholine acyltransferase from rat-liver microsomes (1973), Eur. J. Biochem., 38, 25-31.
[Ezaki 1994] Ezaki, M.; Inoue, Y.; Tomita, I.; Tomita, T. Enhancement of lysolecithin acyltransferase activity by LDL in thrombin-stimulated porcine-cultured endothelial cells (1994), Biochim. Biophys. Acta, 1213, 75-81.
[Alberghina 1995] Alberghina, M.; Lupo, G.; Anfuso, C.D.; el Ghonemy, S.H. Lipid peroxidation inhibits acyl-CoA:-1-acyl-sn-glycero-3-phosphocholine O-acyltransferase but not CTP: phosphocholine cytidylyltransferase activity in rat brain membranes (1995), Neurochem. Int., 26, 477-487.
[Kerkhoff 1996] Kerkhoff, C.; Gehring, L.; Habben, K.; Resch, K.; Kaever, V. Identification of two different lysophosphatidylcholine:acyl-CoA acyltransferases (LAT) in pig spleen with putative distinct topological localization (1996), Biochim. Biophys. Acta, 1302, 249-256.
[Testet 1996] Testet, E.; Bessoule, J.J.; Mongrand, S.; Guillot-Salomon, T.; Cantrel, C.; Cassagne, C. Occurrence of an acyl-CoA:1-acylglycerophosphorylcholine acyltransferase in plant mitochondria (1996), FEBS Lett., 399, 87-91.
[Fyrst 1996] Fyrst, H.; Pham, D.V.; Lubin, B.H.; Kuypers, F.A. Formation of vesicles by the action of acyl-CoA:1-acyllsophosphatidylcholine acyltransferase from rat liver microsomes: optimal solubilization conditions and analysis of lipid composition and enzyme activity (1996), Biochemistry, 35, 2644-2650.
[Choy 1997] Choy, P.C.; Skrzypczak, M.; Lee, D.; Jay, F.T. Acyl-GPC and alkenyl/alkyl-GPC:acyl-CoA acyltransferases (1997), Biochim. Biophys. Acta, 1348, 124-133.
[Castagnet 1997] Castagnet, P.I.; Giusto, N.M. Acyl-CoA:lysophosphatidylcholine acyltransferase activity in bovine retina rod outer segments (1997), Arch. Biochem. Biophys., 340, 124-134.
[Richard 1998] Richard, M.G.; McMaster, C.R. Lysophosphatidylcholine acyltransferase activity in Saccharomyces cerevisiae: regulation by a high-affinity Zn2+ binding site (1998), Lipids, 33, 1229-1234.
[Gehring 1998] Gehring, L.; Haase, D.; Habben, K.; Kerkhoff, C.; Meyer, H.H.; Kaever, V. Synthesis of an unsaturated fatty acid analog (18-(4'-azido-2'-hydroxybenzoylamino)-oleic acid) and its interaction with lysophosphatidylcholine: acyl-CoA-O-acyltransferase (1998), J. Lipid Res., 39, 1118-1126.
[Kerkhoff 1998] Kerkhoff, C.; Habben, K.; Gehring, L.; Resch, K.; Kaever, V. Substrate specificity of acyl-CoA:lysophospholipid acyltransferase (LAT) from pig spleen (1998), Arch. Biochem. Biophys., 351, 220-226.
[Akermoum 2000] Akermoum, M.; Testet, E.; Cassagne, C.; Bessoule, J.J. Solubilization of the plastidial lysophosphatidylcholine acyltransferase from Allium porrum leaves: towards plants devoid of eukaryotic plastid lipids? (2000), Biochem. Soc. Trans., 28, 713-715.
[Fraser 2000] Fraser, T.; Stobart, K. Partial purification and photoaffinity labelling of sunflower acyl-CoA:lysophosphatidylcholine acyltransferase (2000), Biochem. Soc. Trans., 28, 715-718.
[Rusnak 2000] Rusnak, A.; Coghlan, G.; Zelinski, T.; Hatch, G.M. Incorporation of fatty acids into phosphatidylcholine is reduced during storage of human erythrocytes: evidence for distinct lysophosphatidylcholine acyltransferases (2000), Mol. Cell. Biochem., 213, 137-143.
[Akermoun 2002] Akermoun, M.; Testet, E.; Cassagne, C.; Bessoule, J.J. Inhibition of the plastidial phosphatidylcholine synthesis by silver, copper, lead and mercury induced by formation of mercaptides with the lyso-PC acyltransferase (2002), Biochim. Biophys. Acta, 1581, 21-28.
[Yang 2004] Yang, Y.; Cao, J.; Shi, Y. Identification and characterization of a gene encoding human LPGAT1, an endoplasmic reticulum-associated lysophosphatidylglycerol acyltransferase (2004), J. Biol. Chem., 279, 55866-55874.
[Furukawa-Stoffer 2003] Furukawa-Stoffer, T.L.; Boyle, R.M.; Thomson, A.L.; Sarna, M.A.; Weselake, R.J. Properties of lysophosphatidylcholine acyltransferase from Brassica napus cultures (2003), Lipids, 38, 651-656.
[Nakanishi 2006] Nakanishi, H.; Shindou, H.; Hishikawa, D.; Harayama, T.; Ogasawara, R.; Suwabe, A.; Taguchi, R.; Shimizu, T. Cloning and characterization of mouse lung-type acyl-CoA:lysophosphatidylcholine acyltransferase 1 (LPCAT1). Expression in alveolar type II cells and possible involvement in surfactant production (2006), J. Biol. Chem., 281, 20140-20147.
[Chen 2006] Chen, X.; Hyatt, B.A.; Mucenski, M.L.; Mason, R.J.; Shannon, J.M. Identification and characterization of a lysophosphatidylcholine acyltransferase in alveolar type II cells (2006), Proc. Natl. Acad. Sci. USA, 103, 11724-11729.
[Zhao 2008] Zhao, Y.; Chen, Y.Q.; Bonacci, T.M.; Bredt, D.S.; Li, S.; Bensch, W.R.; Moller, D.E.; Kowala, M.; Konrad, R.J.; Cao, G. Identification and characterization of a major liver lysophosphatidylcholine acyltransferase (2008), J. Biol. Chem., 283, 8258-8265.
[Cao 2008] Cao, J.; Shan, D.; Revett, T.; Li, D.; Wu, L.; Liu, W.; Tobin, J.F.; Gimeno, R.E. Molecular identification of a novel mammalian brain isoform of acyl-CoA:lysophospholipid acyltransferase with prominent ethanolamine lysophospholipid acylating activity, LPEAT2 (2008), J. Biol. Chem., 283, 19049-19057.
[Gijon 2008] Gijon, M.A.; Riekhof, W.R.; Zarini, S.; Murphy, R.C.; Voelker, D.R. Lysophospholipid acyltransferases and arachidonate recycling in human neutrophils (2008), J. Biol. Chem., 283, 30235-30245.
[Jain 2009] Jain, S.; Zhang, X.; Khandelwal, P.J.; Saunders, A.J.; Cummings, B.S.; Oelkers, P. Characterization of human lysophospholipid acyltransferase 3 (2009), J. Lipid Res., 50, 1563-1570.
[Harayama 2009] Harayama, T.; Shindou, H.; Shimizu, T. Biosynthesis of phosphatidylcholine by human lysophosphatidylcholine acyltransferase 1 (2009), J. Lipid Res., 50, 1824-1831.
[Hishikawa 2008] Hishikawa, D.; Shindou, H.; Kobayashi, S.; Nakanishi, H.; Taguchi, R.; Shimizu, T. Discovery of a lysophospholipid acyltransferase family essential for membrane asymmetry and diversity (2008), Proc. Natl. Acad. Sci. USA, 105, 2830-2835.
[Soupene 2008] Soupene, E.; Fyrst, H.; Kuypers, F. Mammalian acyl-CoA:lysophosphatidylcholine acyltransferase enzymes (2008), Proc. Natl. Acad. Sci. USA, 105, 88-93.
[Pan 2015] Pan, X.; Chen, G.; Kazachkov, M.; Greer, M.S.; Caldo, K.M.; Zou, J.; Weselake, R.J. In vivo and in vitro evidence for biochemical coupling of reactions catalyzed by lysophosphatidylcholine acyltransferase and diacylglycerol acyltransferase (2015), J. Biol. Chem., 290, 18068-18078.
[Lin 2015] Lin, S.; Ikegami, M.; Moon, C.; Naren, A.P.; Shannon, J.M. Lysophosphatidylcholine acyltransferase 1 (LPCAT1) specifically interacts with phospholipid transfer protein starD10 to facilitate surfactant phospholipid trafficking in alveolar type II cells (2015), J. Biol. Chem., 290, 18559-18574.
[Taniguchi 2015] Taniguchi, K.; Hikiji, H.; Okinaga, T.; Hashidate-Yoshida, T.; Shindou, H.; Ariyoshi, W.; Shimizu, T.; Tominaga, K.; Nishihara, T. Essential role of lysophosphatidylcholine acyltransferase 3 in the induction of macrophage polarization in PMA-treated U937 cells (2015), J. Cell. Biochem., 116, 2840-2848.
[Moncada 2017] Moncada, R.M.; Blackshear, K.J.; Garrett, T.A. The Arabidopsis thaliana lysophospholipid acyltransferase At1g78690p acylates lysocardiolipins (2017), Biochem. Biophys. Res. Commun., 493, 340-345 .
[Eto 2020] Eto, M.; Shindou, H.; Yamamoto, S.; Tamura-Nakano, M.; Shimizu, T. Lysophosphatidylethanolamine acyltransferase 2 (LPEAT2) incorporates DHA into phospholipids and has possible functions for fatty acid-induced cell death (2020), Biochem. Biophys. Res. Commun., 526, 246-252 .
[Kawana 2019] Kawana, H.; Kano, K.; Shindou, H.; Inoue, A.; Shimizu, T.; Aoki, J. An accurate and versatile method for determining the acyl group-introducing position of lysophospholipid acyltransferases (2019), Biochim. Biophys. Acta, 1864, 1053-1060 .
[Kita 2019] Kita, Y.; Shindou, H.; Shimizu, T. Cytosolic phospholipase A2 and lysophospholipid acyltransferases (2019), Biochim. Biophys. Acta, 1864, 838-845 .
[Fisher 2016] Fisher, A.B.; Dodia, C.; Sorokina, E.M.; Li, H.; Zhou, S.; Raabe, T.; Feinstein, S.I. A novel lysophosphatidylcholine acyl transferase activity is expressed by peroxiredoxin 6 (2016), J. Lipid Res., 57, 587-596 .
[Jasieniecka-Gazarkiewicz 2016] Jasieniecka-Gazarkiewicz, K.; Demski, K.; Lager, I.; Stymne, S.; Banas, A. Possible role of different yeast and plant lysophospholipid acyl-CoA acyltransferases (LPLATs) in acyl remodelling of phospholipids (2016), Lipids, 51, 15-23 .
[Klinska 2019] Klinska, S.; Jasieniecka-Gazarkiewicz, K.; Banas, A. Acyl-CoA lysophosphatidylcholine acyltransferases (LPCATs) of Camelina sativa seeds biochemical properties and function (2019), Planta, 250, 1655-1670 .